Monocrotophos
Rattus norvegicus, Comparative Toxicogenomics Database, MeSH D008999

Monocrotophos results in increased expression of mRNA:
- Abca1, Cyp7a1, Hmgcr, Ldlr, Scarb1, Srebf2 (PMID 32267039)
- Acaca, Dgat1, Fasn, Lpl, Pparg, Srebf1 (PMID 32207356)
- Bax, Bbc3, Casp3, Casp9, Cdkn1a, Tp53 (PMID 20957986)
- Bcl2, Gstp1, Tp53 (PMID 21445290)

Monocrotophos results in increased expression of protein:
- Bax, Bcl2, Casp3, Casp9, Cdkn1a, Cyp1a1, Cyp1a2, Cyp2b2, Cyp2e1, Gstp1, Tp53 (PMID 21445290)
- Fos, Jun, Tp53 (PMID 20957986)
- Ins1, Lep, Tnf (PMID 32207356)

Monocrotophos results in decreased expression of mRNA:
- Cox4i1, mt-Nd1, mt-Nd2, Nfe2l2, Nrf1, Ppargc1a, Sod2, Tfam (PMID 35403558)
- Bcl2, Bcl2l2, Mcl1 (PMID 20957986)
- Ache (PMID 22903060)
- Ppara (PMID 32267039)

Monocrotophos results in increased activity of protein:
- Acaca, Fasn, G6pd, Gapdh, Lpin1 (PMID 32207356)
- Gck, GPDH1 (PMID 32267039)
- Th (PMID 22305719)

Monocrotophos results in decreased activity of protein:
- Cat, Gsr (PMID 22751200)
- Maoa, Maob (PMID 12018584)
- Ache (PMID 15793557)
- Bche (PMID 19730754)
- Lpl (PMID 32207356)

Monocrotophos results in decreased expression of protein:
- Bcl2l2, Mcl1 (PMID 21445290)
- Adipoq (PMID 32207356)
- Bcl2 (PMID 20957986)

Monocrotophos results in increased expression of protein modified form:
- Casp3, Casp9 (PMID 20957986)

Monocrotophos affects the activity of protein:
- G6pd, Gsr (PMID 24248738)

Monocrotophos affects the expression of mRNA:
- Lpin1 (PMID 32207356)

Interactions in context:
- [Dichlorvos co-treated with Monocrotophos] results in increased activity of ACHE protein (PMID 20026515)
- [Monocrotophos co-treated with Dichlorvos] results in decreased activity of ACHE protein (PMID 21349312)
- [sodium arsenite co-treated with Dichlorvos co-treated with Monocrotophos] results in decreased activity of ACHE protein (PMID 21349312)
- Monocrotophos results in increased expression of and affects the localization of BAX protein (PMID 20957986)
- Resveratrol inhibits the reaction [Monocrotophos results in increased expression of BAX mRNA] (PMID 23833438)
- Resveratrol inhibits the reaction [Monocrotophos results in increased expression of BAX protein] (PMID 23833438)
- Resveratrol inhibits the reaction [Monocrotophos results in decreased expression of BCL2 mRNA] (PMID 23833438)
- Resveratrol inhibits the reaction [Monocrotophos results in decreased expression of BCL2 protein] (PMID 23833438)
- Resveratrol inhibits the reaction [Monocrotophos results in increased expression of CASP3 mRNA] (PMID 23833438)
- Resveratrol inhibits the reaction [Monocrotophos results in increased expression of CASP3 protein] (PMID 23833438)
- Acetylcysteine inhibits the reaction [Monocrotophos results in decreased expression of COX4I1 mRNA] (PMID 35403558)
- Monocrotophos results in increased expression of and affects the localization of CYCS protein (PMID 20957986)
- [Monocrotophos co-treated with quinalphos] affects the activity of G6PD protein (PMID 24248738)
- [Monocrotophos co-treated with quinalphos] affects the activity of GSR protein (PMID 24248738)
- Acetylcysteine inhibits the reaction [Monocrotophos results in decreased expression of ND1 mRNA] (PMID 35403558)
- Acetylcysteine inhibits the reaction [Monocrotophos results in decreased expression of ND2 mRNA] (PMID 35403558)
- Acetylcysteine inhibits the reaction [Monocrotophos results in decreased expression of NRF1 mRNA] (PMID 35403558)
- Acetylcysteine inhibits the reaction [Monocrotophos results in decreased expression of PPARGC1A mRNA] (PMID 35403558)
- Acetylcysteine inhibits the reaction [Monocrotophos results in decreased expression of SOD2 mRNA] (PMID 35403558)
- Acetylcysteine inhibits the reaction [Monocrotophos results in decreased expression of TFAM mRNA] (PMID 35403558)
- Mifepristone inhibits the reaction [Monocrotophos results in increased activity of TH protein] (PMID 22305719)

Effects on cell and tissue processes:
- Monocrotophos results in decreased cell population proliferation, in PC12 Cells (PMID 23833438)
- Resveratrol inhibits the reaction [Monocrotophos results in decreased cell population proliferation], in PC12 Cells (PMID 23833438)
- Monocrotophos affects cellular calcium ion homeostasis, in Muscles, Mitochondria (PMID 19730754)
- [Monocrotophos affects cellular calcium ion homeostasis] which results in decreased uptake of Calcium, in Muscles, Mitochondria (PMID 19730754)
- Monocrotophos results in increased cellular lipid catabolic process, in PC12 Cells (PMID 23833438)
- Resveratrol inhibits the reaction [Monocrotophos results in increased cellular lipid catabolic process], in PC12 Cells (PMID 23833438)
- Monocrotophos affects cholesterol metabolic process, in Liver (PMID 32267039)
- Monocrotophos affects cholesterol metabolic process, in Plasma (PMID 32207356)
- [Monocrotophos affects cholesterol metabolic process] which results in decreased abundance of Cholesterol, HDL, in Plasma (PMID 32207356)
- [Monocrotophos affects cholesterol metabolic process] which results in increased abundance of Cholesterol, in Liver (PMID 32267039)
- Monocrotophos results in decreased cholinesterase activity, in Plasma (PMID 32267039)
- Monocrotophos results in increased corticosterone secretion, in Plasma (PMID 32207356)
- Acetylcysteine inhibits the reaction [Monocrotophos results in decreased cytochrome-c oxidase activity], in Liver, Mitochondria (PMID 35403558)
- Monocrotophos results in decreased cytochrome-c oxidase activity, in Liver, Mitochondria (PMID 35403558)
- Monocrotophos promotes the reaction [Streptozocin results in increased detection of oxidative stress] (PMID 24440807)
- Monocrotophos results in increased fat cell proliferation, in Adipose Tissue (PMID 32207356)
- Monocrotophos affects fatty acid metabolic process, in Plasma (PMID 32207356)
- [Monocrotophos affects fatty acid metabolic process] which results in increased abundance of Fatty Acids, Nonesterified, in Plasma (PMID 32207356)
- Monocrotophos results in decreased glutathione biosynthetic process, in PC12 Cells (PMID 23833438)
- Monocrotophos results in decreased glutathione biosynthetic process (PMID 24248738)
- [quinalphos co-treated with Monocrotophos] results in decreased glutathione biosynthetic process (PMID 24248738)
- Resveratrol inhibits the reaction [Monocrotophos results in decreased glutathione biosynthetic process], in PC12 Cells (PMID 23833438)
- Monocrotophos results in increased L-aspartate:2-oxoglutarate aminotransferase activity, in Plasma (PMID 32267039)
- Monocrotophos results in increased lipid catabolic process, in Adipose Tissue (PMID 32207356)
- Monocrotophos results in increased malic enzyme activity, in Liver (PMID 32267039)
- Acetylcysteine inhibits the reaction [Monocrotophos results in decreased NADH dehydrogenase (ubiquinone) activity], in Liver, Mitochondria (PMID 35403558)
- Monocrotophos results in decreased NADH dehydrogenase (ubiquinone) activity, in Liver, Mitochondria (PMID 35403558)
- Monocrotophos affects nitrate metabolic process, in Muscle, Skeletal, Mitochondria (PMID 19730754)
- Monocrotophos affects nitrate metabolic process, in Plasma (PMID 19730754)
- [Monocrotophos affects nitrate metabolic process] which results in increased abundance of Nitrites, in Muscle, Skeletal, Mitochondria (PMID 19730754)
- [Monocrotophos affects nitrate metabolic process] which results in increased abundance of Nitrites, in Plasma (PMID 19730754)
- NG-Nitroarginine Methyl Ester inhibits the reaction [[Monocrotophos affects nitrate metabolic process] which results in increased abundance of Nitrites], in Muscle, Skeletal, Mitochondria (PMID 19730754)
- [Monocrotophos co-treated with NG-Nitroarginine Methyl Ester] results in decreased proton-transporting ATP synthase activity, rotational mechanism, in Muscles, Mitochondria (PMID 19730754)
- Monocrotophos results in decreased proton-transporting ATP synthase activity, rotational mechanism, in Muscles, Mitochondria (PMID 19730754)
- Monocrotophos results in increased pyruvate kinase activity, in Liver (PMID 32267039)
- Monocrotophos results in increased reactive oxygen species metabolic process, in PC12 Cells (PMID 23833438)
- Resveratrol inhibits the reaction [Monocrotophos results in increased reactive oxygen species metabolic process], in PC12 Cells (PMID 23833438)
- Monocrotophos affects regulation of mitochondrial membrane potential, in PC12 Cells (PMID 23833438)
- Resveratrol inhibits the reaction [Monocrotophos affects regulation of mitochondrial membrane potential], in PC12 Cells (PMID 23833438)
- Acetylcysteine inhibits the reaction [Monocrotophos results in decreased succinate dehydrogenase (ubiquinone) activity], in Liver, Mitochondria (PMID 35403558)
- Monocrotophos results in decreased succinate dehydrogenase (ubiquinone) activity, in Liver, Mitochondria (PMID 35403558)
- Monocrotophos affects triglyceride metabolic process, in Liver (PMID 32267039)
- Monocrotophos affects triglyceride metabolic process, in Plasma (PMID 32207356, 32267039)
- [Monocrotophos affects triglyceride metabolic process] which results in increased abundance of Triglycerides, in Liver (PMID 32267039)
- [Monocrotophos affects triglyceride metabolic process] which results in increased abundance of Triglycerides, in Plasma (PMID 32207356, 32267039)
